Enzyme: KIN4
Species: Saccharomyces cerevisiae
Database: iPTMnet
Note: the organism is that of the substrates

Substrates (phosphorylation sites) (1):
- BCY1 (cAMP-dependent protein kinase regulatory subunit BCY1): S147 (PhosphoGRID); PMID 20702584, 21177495
